Regulon: BH1516 regulon
Species: Bacillus halodurans C-125
Database: RegPrecise 3
Biological process: Maltose utilization
Regulator family: LacI
Regulator locus tag: BH1516
Regulog: BH1516 - Bacillales
Regulator type: Transcription factor
Regulation mode: repressor
Size: 3 genes in 3 operons
Method: comparative genomics reconstruction; positions are relative to the first gene's start codon

Regulated operons:
Operon malL
  Sites: TCACGTAAACGTTTTCTCTC at -113 (score 5.9); TTACGTAAACGTTTTCGTTA at -32 (score 6.3)
  malL (BH2903): Oligo-1,6-glucosidase (EC 3.2.1.10)
Operon amyA
  Site: AAAAGTAAACGTTTTCTTTT at -104 (score 6.5)
  amyA (BH0413): Alpha-amylase protein
Operon BH1516
  Site: CACAGAAAACGTTTTCGTTT at -34 (score 6)
  BH1516: Putative maltose catabolism transcriptional regulator, LacI family
